Pathway figure: Chronic HCV replication in liver cells induces a multifaceted stress response
Paper: Hepatocellular Carcinoma Mechanisms Associated with Chronic HCV Infection and the Impact of Direct-Acting Antiviral Treatment. Srikanta Dash, et al. J Hepatocell Carcinoma. 2020;7:45-76. PMC7167284, F3
Automatic matches of the figure's words to Homo sapiens gene names (unchecked): CD81, EGFR, LDLR, NPC1L1, OCLN, CLDN1
Automatic matches of the figure's words to Mus musculus gene names (unchecked): Cd81, Egfr, Ldlr, Npc1l1, Ocln, Cldn1

Caption: Chronic HCV replication in liver cells induces a multifaceted stress response. The infection is initiated by the attachment and entry of the virus particle through several cell surface receptors. The HCV RNA binds to the ribosome and translates a single large polyprotein, which is processed into structural and non-structural proteins. Accumulation of viral proteins induces proliferation of ER-membranes and formation of membranous web structure. HCV replication in the membranous web produces many new genomic positive-strand and negative-strand RNA. Genomic HCV positive-strand RNA packages into complete infectious virus particles that release through the secretory pathway. Arrows show the emerging new DAAs targeting the viral protein and HCV replication cycle.Note: Adapted from Chapter 8, of Viral Polymerases: Structures, Functions and Roles as Antiviral Drug Targets, Dash S, Aydin Y, Stephens CM. In: Gupta SP, editor. Hepatitis C Virus NS5B RNA-Dependent RNA Polymerase Inhibitor: An Integral Part of HCV Antiviral Therapy, 211-235, copyright (2019), with permission from Elsevier.
